LYSMD1 (Homo sapiens): relations recorded in Comparative Toxicogenomics Database
This database curates links between chemicals and genes. Its gene-to-gene pairs are inferred by rule, often only because both genes are linked to the same chemical, so the cited papers may not show a direct effect.

LYSMD1 has its expression controlled by INS [PMID 28628672].
LYSMD1 is affected by 3-isobutyl-1-methyl-7H-xanthine [PMID 28628672]; CGP 52608 [PMID 28238834]; FR900359 [PMID 37730182]; benzo[a]pyrene [PMID 20064835, 27901495]; bisphenol F [PMID 28628672]; cannabidiol [PMID 33244087]; crocidolite asbestos [PMID 29523930]; dexamethasone [PMID 28628672]; indometacin [PMID 28628672]; iron dichloride [PMID 35984750]; urethane [PMID 28818685].
LYSMD1 is in a complex with RORA.